Fmc1 (MGI:MGI:1913367)
GO-CAM causal activity model. Organism: Mus musculus.

Annotated activities:
- Fmc1 acts causally upstream of or within regulation of type B pancreatic cell proliferation [direct assay: PMID 25912136]
- Fmc1 has no recorded molecular function [no data found: GO_REF:0000015]
- Fmc1 acts causally upstream of or within negative regulation of lipid catabolic process [direct assay: PMID 25912136]
Other statements:
- Fmc1 (located in mitochondrion) [high throughput direct assay: PMID 18614015]